# SahR regulon

Organism: Caulobacter sp. K31
Source: RegPrecise 3
Regulator type: Transcription factor
Regulation mode: repressor
Size: 11 genes in 3 operons
Method: comparative genomics reconstruction; positions are relative to the first gene's start codon

Regulated operons:
- ahcY. Site: ATATAAAGAAATCCTTATGC at -91 (score 5.8). Genes: ahcY (Caul_4623): Adenosylhomocysteinase (EC 3.3.1.1).
- sahR-metF-Caul_3408-metH2-Caul_3406-Caul_3405-ddl-Caul_3403-metH. Site: ACATAAAGATATCTTTATGT at -24 (score 6.9). Genes: sahR (Caul_3410): Transcriptional regulator of methionine metabolism, ArsR family; metF (Caul_3409): 5,10-methylenetetrahydrofolate reductase (EC 1.5.1.20); Caul_3408: metallo-beta-lactamase superfamily protein; metH2 (Caul_3407): 5-methyltetrahydrofolate--homocysteine methyltransferase (EC 2.1.1.13); Caul_3406: PIN domain protein; Caul_3405: PIN domain protein; ddl (Caul_3404): D-alanine--D-alanine ligase B (EC 6.3.2.4); Caul_3403: hypothetical protein; metH (Caul_3402): 5-methyltetrahydrofolate--homocysteine methyltransferase (EC 2.1.1.13).
- metK. Site: ACATAAACTTATCTTTATAT at -83 (score 6.4). Genes: metK (Caul_0027): S-adenosylmethionine synthetase (EC 2.5.1.6).

Biological process: Methionine metabolism
Effector: S-adenosylhomocysteine
Regulator family: ArsR
Regulator locus tag: Caul_3410
Regulog: SahR - Caulobacterales
